5 reactions in ModelSEED biochemistry, ordered through shared intermediates.

1. NADH + O2 + H+ + 4-Nitrotoluene => H2O + NAD + 4-nitrobenzyl alcohol
  R361-RXN.c, rxn20711; EC 1.14.13.-
2. Acceptor + 4-nitrobenzyl alcohol <=> 4-nitrobenzaldehyde + Donor-H2
  R362-RXN.c, rxn20712; EC 1.1.99.-
3. H2O + NAD + 4-nitrobenzaldehyde <=> NADH + 2 H+ + 4-Nitrobenzoic acid
  R363-RXN.c, rxn20713; EC 1.2.1.29
4. O2 + 2 H+ + 4-Nitrotoluene + 2 Reduced-ferredoxins <=> H2O + 4-nitrobenzyl alcohol + 2 Oxidized-ferredoxins
  unnamed reaction, rxn48369
5. O2 + 4-nitrobenzyl alcohol => H2O2 + 4-nitrobenzaldehyde
  unnamed reaction, rxn48348

Name of this MetaCyc pathway: 4-nitrotoluene degradation I
Classes: 4-Nitrotoluene Degradation; Nitrotoluene Degradation; Nitroaromatic Compound Degradation; Aromatic Compound Degradation; Degradation/Utilization/Assimilation